ZHANG_PST-DC3000-GH3.5-1D/WT_DN
Arabidopsis thaliana, PlantGSEA

Down-regulated genes in Pst DC3000 (avrRpt2)-infected gh3.5-1D versus wild-type plants (Table S3 PubmedID:17704230)

Collection: Literature

Genes (354):
NFD6, MLP43, AT4G00810, AT5G57785, TIM8, SAUR63, SMAP1, ARR7, AT5G66590, TOM5, SAH7, AT1G31335, XTH7, AT2G01090, OHP, CRR42, AT5G11420, PDF1.2, AT4G39300, FAH2, PDCB1, AT5G03120, GLTP3, FD1, SAUR68,
LHCB2.3, AT2G43460, AT5G65880, AT3G45050, AT3G06070, AT5G09830, AT2G04039, AT5G24165, P1R1, APT3, AT1G29070, AT5G47930, AT1G70985, TIM9, AT5G20090, OFP16, AT2G14660, AT4G21870, AT2G32090, AT1G06010, AT3G52360, AT4G04630, AT4G22620, AT5G14105, ENODL19,
EXPA5, AT5G56100, AT1G29460, MSRB9, AT1G77940, AT3G11120, AT4G24780, AT5G05960, CSLA03, CYP86A2, BEE3, AT4G38840, FKBP13, PSRP6, PSB28, PEX11B, LPA19, AT5G57170, AT1G69160, AT5G50915, AT1G06830, AT5G44020, SAUR23, RALFL34, LQY1,
AT5G08050, AT5G17670, DRT100, AT3G17120, AT5G52190, AT4G08330, AT1G28395, AT1G29250, AT1G34640, AT3G56290, AT3G22210, HAT1, AT3G05730, AT3G59540, RPS28, AT3G06035, AT1G55260, AT5G03345, AT3G06680, BNQ2, AT2G32560, AT5G14410, BBX31, LEA3, FLA2,
AT5G56670, PSRP4, RAD52-2, AT4G38860, SBH2, CYCP4;1, AT3G44020, AT5G44680, EXPA11, AT3G10080, AT1G78460, GDU4, AT1G29430, FAD3, AT5G66550, FLA13, AXR3, AT3G47490, PRE1, AT5G22580, AT1G26100, AT1G74730, AT3G01980, AT5G64816, AT4G12980,
AT1G27435, AT4G34760, AT1G22630, AT2G21195, DCF, AT1G29450, KCS9, AT4G29735, LCR68, MEE3, TOM6, EXPA8, AT3G23760, AT5G20180, AT1G22690, SWEET17, NKS1, AFO, RUXF, PIP1C, AT3G11110, LTP, ACP3, NIP6;1, AT2G05790,
PRF3, STOMAGEN, AT1G78995, AT2G04790, AT4G19830, SAUR15, AT3G14395, RABC2A, RALFL24, AT5G01015, IAA7, AT5G55620, AT4G17810, MSRB6, AT4G39970, AT1G59930, AT3G16660, AT2G21210, ERG28, RGF9, AT4G38490, AT2G10940, DELTA-TIP, CRK4, BEE2,
AT1G70350, AT1G04480, PSK3, RLK902, LHCB4.3, AT2G25210, AT1G49975, BAG2, AT3G17100, SWEET16, AT5G57290, AT3G50560, PSRP5, EMB3119, NOP10, AT2G27130, LSU1, RAC6, AT1G04040, AT1G72030, AT5G61310, AT2G32060, AT3G19550, AT5G12050, PnsL4,
AT4G39235, AT2G04795, AT5G41050, AT1G72170, AT3G17350, AT5G22390, AT4G22830, AT4G33865, AT1G08390, AT1G68780, AT1G30260, CYTC6A, ARR9, AT1G29670, CXIP1, PnsL2, AT1G07070, AT3G26960, GASA1, AT3G26510, CYCP2;1, AT3G48550, GPAT8, ARR4, AT1G55960,
EXPA1, AT2G38480, BNS, AT3G07910, AT1G48750, HS1, AT4G10270, FLA9, AT5G63180, AT1G66820, RPS15A, LTPG2, AT5G59850, AGP21, AT1G67865, AT5G48490, bZIP3, AT3G07470, AT5G10620, AT1G20816, PSRP3/1, AT3G07230, AGL87, AT2G32500, AT3G47650,
AT3G47836, TRY, AT2G32650, AT5G24570, CRR3, AT5G52650, AT4G25890, APT2, XTH6, MRU1, MSRB5, AT1G29500, AT5G07020, AT4G25740, AT4G26790, AT5G18790, AT5G42070, IAA2, PIP2;8, GASA6, IAA1, AT1G67330, AT5G18600, AT1G56500, RPL9,
AT5G20740, AT1G21500, AT1G72430, GIP1, PR5, EMB2816, RL6, AT5G45950, LTP5, AT3G10720, AT3G06750, AT2G20450, AT3G47070, AT2G29180, AT4G09890, CBL10, IAA16, PDF1.2b, AT1G80850, XTH4, AT1G01170, ACA1, NHL12, RMA2, AT3G18050,
AT2G27775, AT2G39500, AT4G23820, AT5G03850, AT1G14450, AT1G23100, AT3G47510, AT5G47700, AT1G29660, AT3G13845, PnsB3, AT3G20820, AT2G33180, AT2G17300, SHY2, CYCP1;1, AT1G65490, AT4G12600, AT3G53890, ACP4, XTH31, GHS1, MES18, AT2G45710, AT3G11510,
SEP1, AT3G05000, ZPR1, AT3G62950, AT5G58570, AT5G01650, SAUR27, AT5G27700, AT2G28605, GASA4, AT3G11500, AT3G59650, NUDT11, HINT 2, PRIN2, DGR2, AT3G45160, PDCB3, EXPA6, TRM3, AT1G50730, PIP2E, AT1G17200, NEET, AT2G03420,
AT3G12685, AT2G05310, AT3G01860, AT3G16370
